Carbohydrate transporter

Organism: Bacillus subtilis 168
Source: SubtiWiki functional category

Parent categories: Cellular processes > Transporters > Transporters/ other

Genes and their functions:
- araE (BSU_33960): uptake of arabinose, galactose and xylose
   product: L-arabinose permease
   reaction: transports arabinose, and also xylose and galactose [PMID 9620981]
   localization: cell membrane (according to Swiss-Prot)
- exuT (BSU_12360): hexuronate uptake
   product: hexuronate transporter
   localization: cell membrane (according to Swiss-Prot)
- glcP (BSU_10520): unknown
   product: probable glucose/mannose:H+ symporter
- glcU (BSU_03920): unknown
   localization: cell membrane (according to UniProt)
- glpF (BSU_09280): glycerol uptake
   product: glycerol facilitator
   reaction: uptake of glycerol
   localization: cell membrane (according to UniProt)
- glpT (BSU_02140): glycerol-3-phosphate uptake
   product: glycerol-3-phosphate permease
   reaction: uptake of glycerol-3-phosphate
   localization: cell membrane (according to UniProt)
- gntP (BSU_40070): gluconate uptake
   product: gluconate permease
   localization: cell membrane (according to UniProt)
- gutP (BSU_06160): glucitol uptake
   product: glucitol permease
- iolF (BSU_39710): D-chiro-inositol uptake
   product: D-chiro-inositol transport protein
   reaction: uptake of D-chiro-inositol [PMID 20530884]
   localization: cell membrane (according to UniProt)
- iolT (BSU_06230): myo-inositol uptake
   product: major transporter for inositol
   reaction: transport of myo-inositol [PMID 20530884]
   localization: cell membrane (according to UniProt)
- kdgT (BSU_22090): utilization of galacturonic acid
   product: 2-keto-3-deoxygluconate permease
   localization: cell membrane (according to UniProt)
- mdtP (BSU_32880): multidrug resistance
   product: multidrug-efflux transporter
   localization: cell membrane (according to UniProt),  membrane associated [PMID 18763711]
- xynP (BSU_17570): xylan utilization
   product: beta-xyloside permease
   localization: cell membrane (according to UniProt)
- ycbE (BSU_02480): glucarate uptake
   product: galactarate/glucarate transporter in (proton symport)
   localization: cell membrane (according to UniProt)
- yfiG (BSU_08260): uptake of D-chiro-inositol
   product: D-chiro-inositol transport protein
   localization: cell membrane (according to UniProt)
- yjmB (BSU_12310): unknown
   localization: cell membrane (according to UniProt)
